Compound: Cattleyene
KEGG compound C22901
Also called: (3R,3aS,5aS,5bR,8aR)-3,3a,6,6,8a-Pentamethyl-2,3,3a,4,5,5a,5b,6,7,8,8a,9-dodecahydro-1H-pentaleno[2,1-e]indene

Reactions:
- Geranylgeranyl diphosphate <=> Cattleyene + Diphosphate (R13300, EC 4.2.3.225)
